Pathway figure: Microarray and pathway analysis of two COMMA-DB derived clones reveal important differences relevant to their developmental capacity in-vivo
Paper: Microarray and pathway analysis of two COMMA-Dβ derived clones reveal important differences relevant to their developmental capacity in-vivo. Jabril R. Johnson, et al. Oncotarget. 2019 Mar 15;10(22):2118-2135. PMC6481333, F10
Text mining of the figure suggests these Homo sapiens genes: SMC3, STAG1, E2F4, SMAD2, SMAD3, SMAD4, MDM2, SKP2, CDC20, BUB1, BUB3, PCNA, CDK2, CDK7, MYT1, CDC6, E2F1, STAG2, CDH1

Caption: Gene expression, for a clustered subset of genes in the cell cycle pathway, is up-regulated. The cell cycle pathway is adapted from the KEGG database. DEGs up-regulated are in (green), and down-regulated are in (red). Differential gene expression parameter: log2|Fold Change|≥3.0.
